A logical model


Species
- Wg: levels 0-1
- Hh: levels 0-1
- Patched: symbol Ptc; levels 0-1. In the embryo, the distribution of Hh is regulated by the receptor Patched (Ptc).  In the absence of Hh binding, Ptc suppresses the function of Smoothened (Smo) (Taipale et al., 2002).  ﻿Although Ptc represses gsb expression in row 4 cells, this regulatory interaction is absent in row 5 cells and both genes are expressed.  ﻿Although Ptc represses gsbexpression in row 4 cells, this regulatory interaction is absent in row 5 cells and both genes are expressed (Fig. 4). The ability of cells in row 5 to express gsb, in spite of the presence of Ptc, enables these cells to assume row 5 rather than ro
- Smo: levels 0-1
- Pka: levels 0-1
- Ci: symbol Ci_act; levels 0-1. Cubitus interruptus (Ci) is the downstream transcription factor of Hh signalling (Hosono et al., 2003).  Ci exists in an activatory and an inhbitory forms.  Th node Ci here represents the activatory form. Hh signalling prmotes promotes the development of VM and FB via Ci (Azpiazu et al., 1996 ; Reichmann et al.,1998).
- wg: levels 0-1
- Ci: symbol Ci_rep; levels 0-1. Cubitus interruptus (Ci) is the downstream transcription factor of Hh signalling (Hosono et al., 2003).  Ci exists in an activatory and an inhbitory forms.  Th node Ci here represents the activatory form. Hh signalling prmotes promotes the development of VM and FB via Ci (Azpiazu et al., 1996 ; Reichmann et al.,1998).
- Fz: levels 0-1
- en: levels 0-1
- hh: levels 0-1
- Spitz: symbol Spi; levels 0-1; fixed. The primary DER activating ligand is SPI (Spitz). SPI is responsible for DER activation in most tissues.  SPI is produced as an inactive membrane precursor and is ubiquitously expressed. The active secreted form of Spitz is produced by tightly regulated cleavage of the membrane-bound precursor.Even when expressed at high levels, the precursor form is inactive. The spatial and temporal pattern of DER activation thus depends on the regulated processing of SPI. SPI precursor is normally retained in the endoplasmic reticulum, before trafficking from the endoplasmic reticulum to the Golgi compartme
- Aos: levels 0-1; fixed
- Epidermal growth factor receptor: symbol Egfr; levels 0-1. DER (Drosophila Epidermal growth factor Receptor homolog), has been shown to fulfill multiple roles during  development. In the embryo, it plays a role in the establishment of ventral ectodermal fates and differentiation of the midline glial cells (Raz and Shilo, 1991, 1992), Malpighian tubule development (Baumann and Skaer, 1993), germ-band retraction, and head development (Schejter and Shilo, 1989; Clifford and Schiipbach 1990).  During imaginal disc development, DER was shown to be essential for the proliferation of disc cells (Clifford and  Schfpbach, 1990), vein and bristle formation in t
- Rolled or MAPK, dpERK: symbol Rl; levels 0-1. Rolled (RL) is essential to the proper functioning of the RAS signalling pathway. After phosphorylation by  DSOR1 and translocation in the nucleus, RL phosphorylates PNT, enabling it to activate pathway target genes.   Cells with a loss of function in rolled, as expected, produce the same cell-death phenotype as seen in an EGF loss of function [43]
- Pointed: symbol Pnt; levels 0-1
- pGro: levels 0-1
- Gro: levels 0-1
- vnd: levels 0-1. ﻿We find that in vnd embryos, intermediate column markers are ectopically expressed in the ventral column. Ind is detected in both ventral and intermediate column neuroectoderm (Fig. 3B; Table 1) and neuroblasts (Fig. 3E; Table 1), although because some ventral neuroblasts do not form in vnd embryos, the intermediate column neu- roblasts often shift to a more ventral position (Fig. 3E). The intermediate column marker Huckebein is also de- tected in both the ventral and intermediate columns of row 3 neuroectoderm (Fig. 3H; Table 1) and neuroblasts (13% in the ventral column; n = 311 hemisegment
- ind: levels 0-1
- msh: levels 0-1. ﻿where the msh domain is patterned due to repression of dpp  ﻿Strong repression of ind in dorsal neuro- ectodermal cells near the epidermal source of Dpp relieves Ind-dependent repression ofmsh in adorsal-most stripe ofneuroectodermal cells. Con- sistent with these genetic findings, biochemical studies have identified SEs mediating BMP re- pression in cis-regulatory modules (CRMs) of the msh versus ind genes. Mad/Med/Shn complexes bind with higher affinity to an SE site in the ind CRM than to those in the msh CRM (37). This difference in binding affinities is relevant in vivo because replacing
- Glial_cells: levels 0-1
- Proneural: levels 0-1

Logical rules
- Wg: level 1 if wg; otherwise 0
   inputs: wg (activates)
- Hh: level 1 if hh; otherwise 0
   inputs: hh (activates)
- Patched: level 1 if not Hh and not en; otherwise 0
   inputs: Hh (inhibits), en (inhibits)
   PMID 12192414
- Smo: level 1 if not Ptc; otherwise 0
   inputs: Patched (inhibits)
- Pka: level 1 if not Smo; otherwise 0
   inputs: Smo (inhibits)
- Ci (Ci_act): level 1 if Smo; otherwise 0
   inputs: Smo (activates)
   PMID 8985186, PMID 9435291
- wg: level 1 if Ci_act and not Ci_rep; otherwise 0
   inputs: Ci (Ci_rep) (inhibits), Ci (Ci_act) (activates)
- Ci (Ci_rep): level 1 if Pka; otherwise 0
   inputs: Pka (activates)
   PMID 8985186, PMID 9435291
- Fz: level 1 if Wg; otherwise 0
   inputs: Wg (activates)
- en: level 1 if Fz; otherwise 0
   inputs: Fz (activates)
- hh: level 1 if en and not Ci_rep; otherwise 0
   inputs: Ci (Ci_rep) (inhibits), en (activates)
- Epidermal growth factor receptor: level 1 if Spi and not Aos; otherwise 0
   inputs: Spitz (activates), Aos (inhibits)
   PMID 2515109, PMID 1820687, PMID 1576953, PMID 18369317
- Rolled or MAPK, dpERK: level 1 if Egfr; otherwise 0
   inputs: Epidermal growth factor receptor (activates)
   PMID 16600911
- Pointed: level 1 if Rl; otherwise 0
   inputs: Rolled or MAPK, dpERK (activates)
- pGro: level 1 if Rl or pGro; otherwise 0
   inputs: pGro (activates), Rolled or MAPK, dpERK (activates)
- Gro: level 1 if not pGro; otherwise 0
   inputs: pGro (inhibits)
- vnd: level 1 if Pnt and not ind; otherwise 0
   inputs: ind (inhibits), Pointed (activates)
- ind: level 1 if not vnd and not Gro and en; otherwise 0
   inputs: vnd (inhibits), en (activates), Gro (inhibits)
- msh: level 1 if not vnd and not ind; otherwise 0
   inputs: ind (inhibits), vnd (inhibits)
- Glial_cells: level 1 if msh and (en or wg); otherwise 0
   inputs: wg (activates), msh (activates), en (activates)
- Proneural: level 1 if (vnd or ind or msh) and (wg or en); otherwise 0
   inputs: ind (activates), wg (activates), vnd (activates), msh (activates), en (activates)

This is Hh-Wg-Egfr-17May (GINsim logical model, repository ozlembahar/devo-logic).